MNXR172065: reaction in the MetaNetX namespace

Reaction: FSH-Receptor complex = Follicle-stimulating hormone + Follicle-stimulating hormone receptor
Not balanced or not checked.
Compounds:
- FSH-Receptor complex (MNXM1099611; sabiorkM:29919)
- Follicle-stimulating hormone (MNXM1099612; sabiorkM:29920)
- Follicle-stimulating hormone receptor (MNXM1099613; sabiorkM:29921)

The same reaction in each source database:
- SABIO-RK 14164: Follicle-stimulating hormone + Follicle-stimulating hormone receptor = FSH-Receptor complex
